# N1a-N2a:*-*:C8y-C8y; N5x-N4y:*-C1a:C8x+C8y-C8x+C8y
KEGG reaction class RC03171 (atom-type changes at the reaction centre, the different atoms and the matched atoms)

Substrate-product pairs:
- N1-Methyladenine in rRNA / Adenine in rRNA

Reactions:
- S-Adenosyl-L-methionine + Adenine in rRNA <=> S-Adenosyl-L-homocysteine + N1-Methyladenine in rRNA (R10497)
